Equation: pyruvate + NAD(+) + CoA = acetyl-CoA + CO2 + NADH
Left side:
- pyruvate: CHEBI:15361; formula C3H3O3, charge -1; SMILES CC(=O)C(=O)[O-]
- NAD(+) [NAD(1−)]: CHEBI:57540; formula C21H26N7O14P2, charge -1; SMILES NC(=O)c1ccc[n+]([C@@H]2O[C@H](COP(=O)([O-])OP(=O)([O-])OC[C@H]3O[C@@H](n4cnc5c(N)ncnc54)[C@H](O)[C@@H]3O)[C@@H](O)[C@H]2O)c1
- CoA [coenzyme A(4−)]: CHEBI:57287; formula C21H32N7O16P3S, charge -4; SMILES CC(C)(COP(=O)([O-])OP(=O)([O-])OC[C@H]1O[C@@H](n2cnc3c(N)ncnc32)[C@H](O)[C@@H]1OP(=O)([O-])[O-])[C@@H](O)C(=O)NCCC(=O)NCCS
Right side:
- acetyl-CoA [acetyl-CoA(4−)]: CHEBI:57288; formula C23H34N7O17P3S, charge -4; SMILES CC(=O)SCCNC(=O)CCNC(=O)[C@H](O)C(C)(C)COP(=O)([O-])OP(=O)([O-])OC[C@H]1O[C@@H](n2cnc3c(N)ncnc32)[C@H](O)[C@@H]1OP(=O)([O-])[O-]
- CO2 [carbon dioxide]: CHEBI:16526; formula CO2, charge 0; SMILES O=C=O
- NADH [NADH(2−)]: CHEBI:57945; formula C21H27N7O14P2, charge -2; SMILES NC(=O)C1=CN([C@@H]2O[C@H](COP(=O)([O-])OP(=O)([O-])OC[C@H]3O[C@@H](n4cnc5c(N)ncnc54)[C@H](O)[C@@H]3O)[C@@H](O)[C@H]2O)C=CC1
Reaction SMILES (left to right): CC(=O)C(=O)[O-].NC(=O)C1=CC=C[N+]([C@@H]2O[C@H](COP(=O)([O-])OP(=O)([O-])OC[C@H]3O[C@@H](N4C=NC5=C4N=CN=C5N)[C@H](O)[C@@H]3O)[C@@H](O)[C@H]2O)=C1.CC(C)(COP(=O)([O-])OP(=O)([O-])OC[C@H]1O[C@@H](N2C=NC3=C2N=CN=C3N)[C@H](O)[C@@H]1OP(=O)([O-])[O-])[C@@H](O)C(=O)NCCC(=O)NCCS>>CC(=O)SCCNC(=O)CCNC(=O)[C@H](O)C(C)(C)COP(=O)([O-])OP(=O)([O-])OC[C@H]1O[C@@H](N2C=NC3=C2N=CN=C3N)[C@H](O)[C@@H]1OP(=O)([O-])[O-].O=C=O.NC(=O)C1=CN([C@@H]2O[C@H](COP(=O)([O-])OP(=O)([O-])OC[C@H]3O[C@@H](N4C=NC5=C4N=CN=C5N)[C@H](O)[C@@H]3O)[C@@H](O)[C@H]2O)C=CC1
Status: approved, chemically balanced.

Literature: PMID:7032507, PMID:329143, PMID:1103138, PMID:2227213, PMID:3905803

Enzyme classification: EC 1.2.1.104, pyruvate dehydrogenase system
Cross-references: EcoCyc PYRUVDEH-RXN; MetaCyc PYRUVDEH-RXN; KEGG R00209
Rhea entry RHEA:28042.
